2-Acetylaminofluorene
Homo sapiens, Comparative Toxicogenomics Database, MeSH D015073

2-Acetylaminofluorene results in increased expression of mRNA:
- ABCC2, ABCC3 (PMID 10691972)
- ABCB1 (PMID 11960367)
- ABCC10 (PMID 12566991)
- AHR (PMID 25224404)
- AKR1B10 (PMID 26198647)
- GCLC (PMID 16426233)
- ID1 (PMID 15120964)
- NR1I2 (PMID 16381673)
- RRM2B (PMID 21704725)

2-Acetylaminofluorene results in increased activity of protein:
- ABCB1, IKBKB, RAC1, RELA (PMID 11960367)
- ABCG2 (PMID 27475308)
- THRB (PMID 31077750)

2-Acetylaminofluorene results in increased expression of protein:
- ABCC2, ABCC3 (PMID 10691972)
- TP53 (PMID 12888115)

2-Acetylaminofluorene results in decreased expression of mRNA:
- ABCB1 (PMID 12387747)

2-Acetylaminofluorene affects the expression of mRNA:
- CSTA (PMID 27825931)

2-Acetylaminofluorene results in increased phosphorylation of protein:
- H2AX (PMID 34510228)

Interactions in context:
- [2-Acetylaminofluorene results in increased activity of AKT1 protein] which results in increased expression of ABCB1 mRNA (PMID 11960367)
- [2-Acetylaminofluorene results in increased activity of RAC1 protein] which results in increased expression of ABCB1 mRNA (PMID 11960367)
- [RELA protein binds to NFKB1 protein] affects the reaction [2-Acetylaminofluorene results in increased expression of ABCB1 mRNA] (PMID 11960367)
- 2-Acetylaminofluorene results in increased phosphorylation of and results in increased activity of AKT1 protein (PMID 11960367)
- 2-methyl-2H-pyrazole-3-carboxylic acid (2-methyl-4-o-tolylazophenyl)amide inhibits the reaction [2-Acetylaminofluorene results in increased expression of CYP1A1 mRNA] (PMID 25224404)
- CYP1A1 results in increased hydrolysis of 2-Acetylaminofluorene (PMID 2334931)
- CYP1A2 protein affects the metabolism of 2-Acetylaminofluorene (PMID 2655891)
- CYP1A2 protein results in increased activity of 2-Acetylaminofluorene (PMID 15450435)
- CYP1A2 results in increased hydrolysis of 2-Acetylaminofluorene (PMID 2334931)
- NAT1 protein results in increased activity of 2-Acetylaminofluorene (PMID 15450435)
- NAT2 protein results in increased activity of 2-Acetylaminofluorene (PMID 15450435)
- UGT1A9 protein results in increased glucuronidation of 2-Acetylaminofluorene analog (PMID 11375903)
